RHEA:23332: phosphoglycerate kinase (GTP)

Enzyme classification: EC 2.7.2.10, phosphoglycerate kinase (GTP)
Equation: (2R)-3-phosphoglycerate + GTP = (2R)-3-phospho-glyceroyl phosphate + GDP
Left side:
- (2R)-3-phosphoglycerate [3-phosphonato-D-glycerate(3−)]: CHEBI:58272; formula C3H4O7P, charge -3; SMILES O=C([O-])[C@H](O)COP(=O)([O-])[O-]
- GTP [GTP(4−)]: CHEBI:37565; formula C10H12N5O14P3, charge -4; SMILES Nc1nc2c(ncn2[C@@H]2O[C@H](COP(=O)([O-])OP(=O)([O-])OP(=O)([O-])[O-])[C@@H](O)[C@H]2O)c(=O)[nH]1
Right side:
- (2R)-3-phospho-glyceroyl phosphate [3-phosphonato-D-glyceroyl phosphate(4−)]: CHEBI:57604; formula C3H4O10P2, charge -4; SMILES O=C(OP(=O)([O-])[O-])[C@H](O)COP(=O)([O-])[O-]
- GDP [GDP(3−)]: CHEBI:58189; formula C10H12N5O11P2, charge -3; SMILES Nc1nc2c(ncn2[C@@H]2O[C@H](COP(=O)([O-])OP(=O)([O-])[O-])[C@@H](O)[C@H]2O)c(=O)[nH]1
Reaction SMILES (left to right): O=C([O-])[C@H](O)COP(=O)([O-])[O-].NC1=NC2=C(N=CN2[C@@H]2O[C@H](COP(=O)([O-])OP(=O)([O-])OP(=O)([O-])[O-])[C@@H](O)[C@H]2O)C(=O)N1>>O=C(OP(=O)([O-])[O-])[C@H](O)COP(=O)([O-])[O-].NC1=NC2=C(N=CN2[C@@H]2O[C@H](COP(=O)([O-])OP(=O)([O-])[O-])[C@@H](O)[C@H]2O)C(=O)N1
Status: approved, chemically balanced.
Gene Ontology function: GO:0050191 phosphoglycerate kinase (GTP) activity
Cross-references: MetaCyc PHOSPHOGLYCERATE-KINASE-GTP-RXN; KEGG R01517

Literature: PMID:4365563
